Mitogen-activated protein kinase HOG1 (gene HOG1, UniProt P0CP68, HMDBP13530); also called MAP kinase HOG1

Organism: Cryptococcus deneoformans JEC21
EC: 2.7.11.24
Specific function: Mitogen-activated protein kinase involved in a signal transduction pathway that is activated by changes in the osmolarity of the extracellular environment. Controls osmotic regulation of transcription of target genes. Also involved in response UV radiations and mediates the sensitivity to fludioxonil, an agricultural fungicide.
Domains: Pkinase (PF00069)

Pathways
MAPK signaling pathway - yeast (map04011); Mitophagy - yeast (map04139)

Associated metabolites
Fludioxonil

Gene Ontology
Biological process: stress-activated MAPK cascade; osmosensory signaling pathway; cellular response to oxidative stress; intracellular signal transduction
Cellular component: cytoplasm; nucleus
Molecular function: ATP binding; protein serine kinase activity; protein serine/threonine kinase activity; protein threonine kinase activity; MAP kinase activity

References
PMID 15653466, PMID 15728721, PMID 16514140